enabled by HSP60 Scer
Organism: Saccharomyces cerevisiae S288C
Type: Gene Ontology causal activity model
Gene products: HSP60

Activities:
1. obsolete unfolded protein binding, enabled by HSP60 [PMID 1359644]
   occurs in: mitochondrial nucleoid [PMID 14597775]